(4-alkanoyl-5-oxo-2,5-dihydrofuran-3-yl)methyl phosphate reductase
Rhea reaction RHEA:55144

Enzyme classification: EC 1.3.1.113, (4-alkanoyl-5-oxo-2,5-dihydrofuran-3-yl)methyl phosphate reductase
Equation: [(3S,4R)-4-(6-methylheptanoyl)-5-oxooxolan-3-yl]methyl phosphate + NADP(+) = [4-(6-methylheptanoyl)-5-oxo-2H-furan-3-yl]methyl phosphate + NADPH + H(+)
Participants:
- [(3S,4R)-4-(6-methylheptanoyl)-5-oxooxolan-3-yl]methyl phosphate [[(3S,4R)-4-(6-methylheptanoyl)-5-oxooxolan-3-yl]methyl phosphate(2−)]: CHEBI:138605; formula C13H21O7P, charge -2; SMILES CC(C)CCCCC(=O)[C@@H]1C(=O)OC[C@H]1COP(=O)([O-])[O-]
- NADP(+) [NADP(3−)]: CHEBI:58349; formula C21H25N7O17P3, charge -3; SMILES NC(=O)c1ccc[n+]([C@@H]2O[C@H](COP(=O)([O-])OP(=O)([O-])OC[C@H]3O[C@@H](n4cnc5c(N)ncnc54)[C@H](OP(=O)([O-])[O-])[C@@H]3O)[C@@H](O)[C@H]2O)c1
- [4-(6-methylheptanoyl)-5-oxo-2H-furan-3-yl]methyl phosphate [[4-(6-methylheptanoyl)-5-oxo-2,5-dihydrofuran-3-yl]methyl phosphate(2−)]: CHEBI:138604; formula C13H19O7P, charge -2; SMILES CC(C)CCCCC(=O)C1=C(COP(=O)([O-])[O-])COC1=O
- NADPH [NADPH(4−)]: CHEBI:57783; formula C21H26N7O17P3, charge -4; SMILES NC(=O)C1=CN([C@@H]2O[C@H](COP(=O)([O-])OP(=O)([O-])OC[C@H]3O[C@@H](n4cnc5c(N)ncnc54)[C@H](OP(=O)([O-])[O-])[C@@H]3O)[C@@H](O)[C@H]2O)C=CC1
- H(+) [hydron]: CHEBI:15378; formula H, charge 1; SMILES [H+]
Reaction SMILES (left to right): [H][C@@]1(COP(=O)([O-])[O-])COC(=O)[C@@]1([H])C(=O)CCCCC(C)C.NC(=O)C1=CC=C[N+]([C@@H]2O[C@H](COP(=O)([O-])OP(=O)([O-])OC[C@H]3O[C@@H](N4C=NC5=C4N=CN=C5N)[C@H](OP(=O)([O-])[O-])[C@@H]3O)[C@@H](O)[C@H]2O)=C1>>CC(C)CCCCC(=O)C1=C(COP(=O)([O-])[O-])COC1=O.NC(=O)C1=CN([C@@H]2O[C@H](COP(=O)([O-])OP(=O)([O-])OC[C@H]3O[C@@H](N4C=NC5=C4N=CN=C5N)[C@H](OP(=O)([O-])[O-])[C@@H]3O)[C@@H](O)[C@H]2O)C=CC1.[H+]
Status: approved, chemically balanced.
Cross-references: MetaCyc RXN-18612
Specific form of: a [(3S,4R)-4-alkanoyl-5-oxooxolan-3-yl]methyl phosphate + NADP(+) = a (4-alkanoyl-5-oxo-2,5-dihydrofuran-3-yl)methyl phosphate + NADPH + H(+) (RHEA:55148)

Enzymes curated in Swiss-Prot (1 proteins, 1 organisms):
- Streptomyces griseus subsp. griseus (strain JCM 4626 / CBS 651.72 / NBRC 13350 / KCC S-0626 / ISP 5235): bprA, (4-alkanoyl-5-oxo-2,5-dihydrofuran-3-yl)methyl phosphate reductase (B1VN94; physiological direction right-to-left; experimental; PMID:17277085)

Literature: PMID:17277085
